Role of antagonists in Wnt signaling pathway
Genetic Polymorphism in Extracellular Regulators of Wnt Signaling Pathway. Garima Sharma, et al. Biomed Res Int. 2015;2015:847529. PMC4402192, Figure 2

Possible Homo sapiens genes, matched automatically to the figure's text: SOST, LRP5, LRP6, APC, CAT, GSK3B, RHO
